Text mining of the figure suggests these Homo sapiens genes: GPR55, GPR18, FAAH, TRPV1, TRPV4

Caption: A simplified illustration of endocannabinoid synthesis and degradation pathway. The diacylglycerol lipases (DAGLα and DAGLβ) hydrolyze DAG to generate 2-AG. DAGL-α is expressed on postsynaptic neurons within various brain regions. In contrast, DAGL-β is most highly expressed on microglia. 2-AG is preferentially degraded by monoglyceride lipase (MAGL). The main synthetase of AEA is N-acyl-phosphatidylethanolamine-phospholipase D (NAPE-PLD). The degradation enzyme of AEA is fatty amide hydrolase (FAAH). AEA, anandamide; 2-AG, 2-arachidonoyl-glycerol; CB1, cannabinoid receptor 1; CB2, cannabinoid receptor 2; TRPV1, transient receptor potential cation channel subfamily V member 1; GPRs, orphan G-protein-coupled receptors; AA, arachidonic acid; EtNH2, ethanolamine; EMT, extraneuronal monoamine transporter.
Paper: Endocannabinoid System Unlocks the Puzzle of Autism Treatment via Microglia. Tangfeng Su, et al. Front Psychiatry. 2021;12:734837. PMC8568770, F1
Pathway figure: Endocannabinoid System Unlocks the Puzzle of Autism Treatment via Microglia
